# DeoR regulon

Organism: Bacillus subtilis 168
Source: DBTBS 4.1
Positions: relative to the transcription start

deoxyribonucleoside regulator; represses the expression of a downstream operon, dra-nupC-pdp; 30% identical to the sorC repressor from K. pneumoniae

Repressed targets (3):
Operon deoR-dra-nupC-pdp
  - dra: SigA promoter, site ATTGAACAAAATTTCAATTACCAATTTACATATGTTCAA at -60:-22, Zeng X, et al. (2000): GS FT; Zeng X & Saxild HH (1999): DP RG DB SDM GS; Saxild HH, et al. (1996): DB HM
  - nupC, pyrimidine-nucleoside Na+(H+) cotransporter
  - pdp, pyrimidine-nucleoside phosphorylase

Regulator gene: transcriptional regulator of pyrmidine deoxyribonucleosides degradation (DeoR-dR5P)
Factor type: two-component response regulator
Consensus sequence: TTCAAT
